cdkn1a (ZFIN:ZDB-GENE-070705-7)
Organism: Danio rerio
Type: Gene Ontology causal activity model

Annotated activities:
- cdkn1a acts causally upstream of or within aorta development [PMID 26854927]
- cdkn1a acts causally upstream of or within response to X-ray [PMID 21170325]
- cdkn1a acts causally upstream of or within skeletal muscle cell differentiation [PMID 21147088]
- cdkn1a acts causally upstream of or within skeletal muscle tissue development [PMID 19517013]